Pathway: L-leucine biosynthesis
Organism: Pyrobaculum neutrophilum (strain DSM 2338 / JCM 9278 / NBRC 100436 / V24Sta) (Thermoproteus neutrophilus)

Class: Amino-acid biosynthesis

Sub-pathway: L-leucine from 3-methyl-2-oxobutanoate
Step 2 of 4: 3-isopropylmalate dehydratase large subunit, gene leuC (Tneu_0824), UniProt B1YD98, EC 4.2.1.33
  (2R,3S)-3-isopropylmalate = (2S)-2-isopropylmalate [RHEA:32287]
  Cofactors: [4Fe-4S] cluster
  Function: Catalyzes the isomerization between 2-isopropylmalate and 3-isopropylmalate, via the formation of 2-isopropylmaleate.
  Evidence for the pathway: by sequence model
Step 2 of 4: 3-isopropylmalate dehydratase small subunit, gene leuD (Tneu_0831), UniProt B1YDA5, EC 4.2.1.33
  (2R,3S)-3-isopropylmalate = (2S)-2-isopropylmalate [RHEA:32287]
  Evidence for the pathway: by sequence model
